3,4-dihydroxy-2-butanone-4-phosphate synthase (EC 4.1.99.12): catalytic mechanism

3,4-Dihydroxy-2-butanone-4-phosphate synthase catalyses conversion of ribulose 5-phosphate to L-3,4-dihydroxy-2-butanone-4-phosphate and formate in a commitment step of riboflavin biosynthesis. This enzyme has a requirement for divalent metal cations.
Reference protein: 3,4-dihydroxy-2-butanone 4-phosphate synthase, RIB3 (Q8TG90) of Pyricularia oryzae (strain 70-15 / ATCC MYA-4617 / FGSC 8958) (Rice blast fungus) (Magnaporthe oryzae)
Reaction: D-ribulose 5-phosphate(2-) (CHEBI:58121) => (2S)-2-hydroxy-3-oxobutyl phosphate(2-) (CHEBI:58830) + hydron (CHEBI:15378) + formate (CHEBI:15740)

Catalytic residues:
- His153 (His153 in PDB 1k4l chain A, CATH 3.90.870.10): metal ligand
- Glu37 (Glu37 in PDB 1k4l chain A, CATH 3.90.870.10): metal ligand
- Cys66 (Cys66 in PDB 1k4l chain A, CATH 3.90.870.10): proton donor
- Glu174 (Glu174 in PDB 1k4l chain A, CATH 3.90.870.10): proton acceptor, proton donor
- Tyr94 (Tyr94 in PDB 1k4l chain A, CATH 3.90.870.10): electrostatic stabiliser
- Asp41 (Asp41 in PDB 1k4l chain A, CATH 3.90.870.10): proton acceptor
- Asp99 (Asp99 in PDB 1k4l chain A, CATH 3.90.870.10): electrostatic stabiliser
- His136 (His136 in PDB 1k4l chain A, CATH 3.90.870.10): electrostatic stabiliser, proton acceptor, proton donor

Mechanism proposal 1 (rating 3 of 3): The initial enolisation step occurs with Glu 174 acting as a general base catalyst in concert with His 136 (stabilised by Asp 99) acting as a general acid catalyst. The C3 hydroxyl of the substrate is activated to become acidic by binding both metal ions and deprotonation may occur before or after the enolisation. The enolate ion is stabilised by the Mn ions, His 136, and Tyr 94. Collapse of the intermediate and dehydration is facilitated by Cys 66 acting as a general acid catalyst. An acid-base catalysed ketonisation process follows whereby the C2 hydroxyl is deprotonated by the His 136-Asp 99 dyad and the C1 is protonated by Glu 174. 1,2-skeleton rearrangement occurs by deprotonation of the C4 hydroxyl by Asp 41. A water activated by one magnesium ion acts as a nucleophile to hydrate the substrate and proton donation by His 136 yields the enolate form of 3,4-dihydroxy-2-butanone-4-phosphate. Loss of the formate results in a shift in coordination which allows a water molecule associated to both Mn ions to act as a proton donor in concert with Glu 174 acting as a general base catalyst to generate the final product.
Step 1. The mechanism starts with enolisation, with Glu 174 acting as a general base catalyst in concert with His 136 (stabilised by Asp 99) acting as a general acid catalyst.
Step 2. The enolate collapses, in a dehydration reaction facilitated by Cys66 which acts as a general acid catalysis.
Step 3. There is a second tautomerization reaction from enol to ketone. This is facilitated by Glu174 acting as a general acid in concert with His136 acting as a general base.
Step 4. There is a 1,2 skeleton shift facilitated by the Asp41 deprotonating the C4 hydroxyl.
Step 5. A water activated by one of the Mn ions performs a nucleophilic attack on the C3 carbonyl forming a tetrahedral intermediate.
Step 6. His136 donates a proton to the C2 carbonyl this results in formate being eliminated and the enolate of 3,4-dihydroxy-2-butanone-4-phosphate being produced.
Step 7. Loss of the formate results in a shift in coordination which allows a water molecule associated to both Mn ions to act as a proton donor in concert with Glu 174 acting as a general base catalyst to facilitate a final tautomerization reaction which generates the final product.
Chemical components: bimolecular nucleophilic addition, bimolecular elimination, overall product formed, sigmatropic rearrangement, dehydration, assisted keto-enol tautomerisation, overall reactant used, proton transfer, intramolecular elimination
References: Structural Definition of the Active Site and Catalytic Mechanism of 3,4-Dihydroxy-2-butanone-4-phosphate Synthase‡ (PMID:11827524)
